protein-tyrosine phosphatase
KEGG ortholog K01104
EC: 3.1.3.48

## Functional classification
- KEGG Orthology (KO) > Not Included in Pathway or Brite > Unclassified: metabolism > Enzymes with EC numbers
- Enzymes > 3. Hydrolases > 3.1  Acting on ester bonds > 3.1.3  Phosphoric-monoester hydrolases > 3.1.3.48  protein-tyrosine-phosphatase

## Genes in model organisms
- Drosophila melanogaster (fruit fly): Ptp69D, Ptp52F
- Saccharomyces cerevisiae (budding yeast): PTP1
- Bacillus subtilis subsp. subtilis 168: ywqE
- Schizosaccharomyces pombe (fission yeast): pyp2, pyp1
- Mycobacterium tuberculosis H37Rv: ptbB

## Cross-references
- COG: COG5599 COG2365 COG2453 COG4464
- GO: 0004725

## References
- Streuli M et al. A family of receptor-linked protein tyrosine phosphatases in humans and Drosophila. Proc Natl Acad Sci U S A 86:8698-702 (1989) PMID:2554325
- Cozzone AJ et al. Protein phosphorylation on tyrosine in bacteria. Arch Microbiol 181:171-81 (2004) doi:10.1007/s00203-003-0640-6
- Mijakovic I et al. Protein-tyrosine phosphorylation in Bacillus subtilis. J Mol Microbiol Biotechnol 9:189-97 (2005) doi:10.1159/000089647
